Pathway: L-tryptophan biosynthesis
Organism: Chromohalobacter israelensis (strain ATCC BAA-138 / DSM 3043 / CIP 106854 / NCIMB 13768 / 1H11) (Chromohalobacter salexigens)

Class: Amino-acid biosynthesis

Sub-pathway: L-tryptophan from chorismate
Step 2 of 5: Anthranilate phosphoribosyltransferase, gene trpD (Csal_2320), UniProt Q1QV38, EC 2.4.2.18
  N-(5-phospho-beta-D-ribosyl)anthranilate + diphosphate = 5-phospho-alpha-D-ribose 1-diphosphate + anthranilate [RHEA:11768]
  Cofactors: Mg(2+)
  Function: Catalyzes the transfer of the phosphoribosyl group of 5-phosphorylribose-1-pyrophosphate (PRPP) to anthranilate to yield N-(5'-phosphoribosyl)-anthranilate (PRA).
  Evidence for the pathway: by sequence model
Step 3 of 5: N-(5'-phosphoribosyl)anthranilate isomerase, gene trpF (Csal_1260), UniProt Q1QY43, EC 5.3.1.24
  N-(5-phospho-beta-D-ribosyl)anthranilate = 1-(2-carboxyphenylamino)-1-deoxy-D-ribulose 5-phosphate [RHEA:21540]
  Evidence for the pathway: by sequence model
Step 5 of 5: Tryptophan synthase alpha chain, gene trpA (Csal_1262), UniProt Q1QY41, EC 4.2.1.20
  (1S,2R)-1-C-(indol-3-yl)glycerol 3-phosphate + L-serine = D-glyceraldehyde 3-phosphate + L-tryptophan + H2O [RHEA:10532]
  Evidence for the pathway: by sequence model
